2-(2-(3,4-dichlorophenyl)-2,3-dihydro-1H-isoindol-5-ylamino)nicotinic acid
Homo sapiens, Comparative Toxicogenomics Database, MeSH C527832

2-(2-(3,4-dichlorophenyl)-2,3-dihydro-1H-isoindol-5-ylamino)nicotinic acid results in increased activity of protein:
- KCNH2 (PMID 15976038)
